Organism: Psychrobacter arcticus (strain DSM 17307 / VKM B-2377 / 273-4)

Sub-pathway: glycine from L-serine
Step 1 of 1: Serine hydroxymethyltransferase, gene glyA (Psyc_0290), UniProt Q4FUZ8, EC 2.1.2.1
  (6R)-5,10-methylene-5,6,7,8-tetrahydrofolate + glycine + H2O = (6S)-5,6,7,8-tetrahydrofolate + L-serine [RHEA:15481]
  Cofactors: pyridoxal 5'-phosphate
  Location: Cytoplasm
  Evidence for the pathway: by sequence model

Pathway: glycine biosynthesis (amino-acid biosynthesis) in Psychrobacter arcticus (strain DSM 17307 / VKM B-2377 / 273-4).
